MNXR169405: reaction in the MetaNetX namespace

Reaction: (-)-dehydrodiconiferyl acid carboxylate (MNXM117360) + H(+) (MNXM1) + a quinol (MNXM56807) = (-)-dehydrodiconiferyl acid ketone (MNXM147622) + a quinone (MNXM740099) + H2O (WATER)
Mass and charge balanced.
Compounds:
- (-)-dehydrodiconiferyl acid carboxylate (MNXM117360; chebi:131934), C20H16O8, charge -2, SMILES COC1=CC([C@@H]2OC3=C(OC)C=C(/C=C/C(=O)[O-])C=C3[C@H]2C(=O)[O-])=CC=C1O
- H(+) (MNXM1; mnx:PROTON), H, charge 1, SMILES [H+]
- a quinol (MNXM56807; chebi:24646), C6H2O2*4, charge 0, SMILES [*]C1=C([*])C(O)=C([*])C([*])=C1O
- (-)-dehydrodiconiferyl acid ketone (MNXM147622; chebi:131933), C20H17O7, charge -1, SMILES COC1=CC([C@@H]2OC3=C(OC)C=C(/C=C/C(=O)[O-])C=C3[C@H]2C=O)=CC=C1O
- a quinone (MNXM740099; chebi:132124), C6O2*4, charge 0, SMILES [*]C1=C([*])C(=O)C([*])=C([*])C1=O
- H2O (WATER; mnx:WATER), H2O, charge 0, SMILES [H]O[H]

The same reaction in each source database:
- Rhea 49848: (-)-dehydrodiconiferyl acid ketone + a quinone + H2O = (-)-dehydrodiconiferyl acid carboxylate + a quinol + H(+)
